# Non-neuronal tissues
Organism: Homo sapiens
Source: UniProt tissue, tissue

Members (11):
AGRN, CDNF, CTDSP1, CTDSP2, CTDSPL, DNAJB2, EFNB1, GABRP, MYO5C, PTBP2, SCAMP5